MNXR185807: reaction in the MetaNetX namespace

Reaction: acetyl-CoA + N-terminal L-methionyl-L-serine residue = CoA
Not balanced or not checked.

The same reaction in each source database:
- ModelSEED rxn44586: Acetyl-CoA + L-methionyl-L-seryl-Protein = CoA + H+
